Text mining of the figure suggests these Homo sapiens genes: RPS2

Caption: The plant pathogen interaction pathway, Kyoto Encyclopedia of Genes and Genomes (KEGG): fve04626, in Fragaria vesca (http://www.ncbi.nlm.nih.gov/guide/genomes-maps/). Up-regulation and down-regulation of the specific pathways elicited in strawberry fruit by BTH and chitosan at 6, 12 and 24 hpt. CNGC, cyclic nucleotide gated channel; CDPK, calcium-dependent protein kinase; CaCML, calcium-binding protein; WRKY, transcription factor 33; FLS2, LRR receptor-like serine/threonine-protein kinase FLS2; MEKK1, mitogen-activated protein kinase kinase 1; MKK1, mitogen-activated protein kinase kinase 1; pTi1, pto-interacting protein 1; RPM1, disease resistance protein RPM1; HSP90, heat shock protein 90; PR1, pathogenesis-related protein 1; WRKY1/2, WRKY transcription factor 1/2.
Paper: Global Transcriptome Analysis and Identification of Differentially Expressed Genes in Strawberry after Preharvest Application of Benzothiadiazole and Chitosan. Lucia Landi, et al. Front Plant Sci. 2017;8:235. PMC5323413, F9
Pathway figure: Plant pathogen interaction pathway, Kyoto Encyclopedia of Genes and Genomes (KEGG): fve04626, in Fragaria vesca (http://www.ncbi.nlm.nih.gov/guide/genomes-maps/)
